Organism: Homo sapiens

Complexes listed under this subunit:
- [this subunit] x2 [PDB; PDB:6vi4, PDB:9mqk, PDB:4djh, PDB:6b73]

Subunit: OPRK1